SynGO synapse annotation of Ntn1
Organism: Mus musculus
Type: Gene Ontology causal activity model
Rationale: Fig 7: Netrin-1 regulates excitatory synapse number and size. WT cortical incubated with netrin-1 for 24 h show increased Vglut1 and PSD95 positive synapse number and size while incubation with netrin-function blocking (nfb) antibody decreases synapse number and size. Fig 8: mEPSC frequency and amplitude are increase upon netrin-1 incubation, while decreased upon nfb application. Netrin -/- neurons show decreased mEPSC frequency and amplitude. DCC -/- (netrin-1 receptor) neurones also show decreased mESC frequency but no effect on mEPSC amplitude. 24/10/2017 Pim - Addition of netrin-1-coated microspheres results in local enrichment of pre- and postsynaptic proteins at contact sites (Fig.5/6). Experimental description: Both male and female rats and mice were used at the ages specified in the text. All wild-type and transgenic mice were a CD1 genetic background. All rat studies used the Sprague Dawley strain. Ntn1-/ and Dcc-/ mice were obtained from Marc Tessier-Lavigne (Rockefeller University, NY) and Robert Weinberg (Harvard University, MA), respectively. 24/10/2017 Pim - Species of recombinant netrin-1 traced back to chicken via PMID:8062384. Literal: "An E10 chick brain cDNA library and an E25 chick spinal cord library were screened with probes designed from these fragments as well as from cDNAs isolated as the screen proceeded. " - I approved of the mouse species annotation based on the data on the Netrin-KO animals in Fig.8.

Annotated activities:
1. activity of Ntn1 [cell-based assay, knockout, over expression analysis, patch-clamp recording, pharmacological assay, wide-field fluorescence microscopy: PMID 24174661]
   part of: regulation of synapse assembly (occurs in cerebral cortex) [PMID 24174661]

Gene products: Ntn1